Regulation of necroptotic cell death (part 2 of 2)

Organism: Homo sapiens
Source: Reactome R-HSA-5675482; GO: regulation of necroptotic process (GO:0060544)

Part of: RIPK1-mediated regulated necrosis

Steps, following the curated links (steps without a link are placed after those that make their inputs), 19 in all:

Step 18. ATP binds MLKL
Inputs: (RIPK1:RIPK3)oligomer:4xMLKL + 4 ATP
Outputs: RIP1:RIP3:MLKL:ATP
Takes place in: cytosol
Recombinant pseudokinase mixed lineage kinase domain-like (MLKL) exists in both monomeric form (∼30% of total) and tetrameric form (∼70% of total) in solution (Petrie EJ et al. 2018). Higher order oligomersof MLKL mediates necroptosis, an inflammatory form of programmed cell death executed through plasma membrane rupture (Wang H et al. 2014; Dondelinger Y et al. 2014; Tanzer MC et al. 2016; Petrie EJ et al. 2018; Samson AL et al. 2020). Biophysics, mass spectrometry (MS) and cellular assays revealed that the pseudokinase domain of human MLKL functions as a molecular switch in directing the transition of MLKL from a basal monomeric state to a pro-necroptotic tetramer (Petrie EJ et al. 2018). Despite lacking catalytic activity, the pseudokinase domain of MLKL has retained the ability to bind ATP (Murphy JM et al. 2013, 2014; Petrie EJ et al. 2018). The ATP binding has been shown to negatively regulate MLKL-mediated iposome permeabilization by destabilizing the MLKL tetramers and shifting the tetramer:monomer equilibrium toward the monomeric state (Petrie EJ et al. 2018). However, MLKL mutants with defective ATP-binding were still able to induce necroptosis when expressed in MLKL-/- HT-29 cells, suggesting that ATP-binding is most likely reflective of the ancestral function of the pseudokinase domain fold than regulatory in cells (Petrie EJ et al. 2018).
Where:
  (RIPK1:RIPK3)oligomer:4xMLKL = complex of RIP1:RIP3 oligomer, 4 MLKL
  RIP1:RIP3:MLKL:ATP = complex of RIP1:RIP3 oligomer, 4 MLKL:ATP
  MLKL:ATP = complex of MLKL, ATP
Evidence (PubMed): 32561730, 24219132, 24813885, 24012422, 24703947, 29930286, 26868910

Step 19. MLKL binds IP4, IP5 and IP6
Inputs: RIP1:RIP3:MLKL + I(1,3,4,6)P4 + IP6 + I(1,3,4,5,6)P5
Outputs: (RIPK1:RIPK3) oligomer:4xMLKL:IPs
Takes place in: cytosol
Metabolites of the inositol phosphate (IP) pathway I(1,3,4,6)P4, I(1,3,4,5,6)P5, and IP6 promote membrane permeabilization mediated by the pseudokinase mixed lineage kinase domain-like (MLKL) through directly binding the N‑terminal four-helical bundle (4HB) domain and dissociating its auto-inhibitory region (Dovey CM et al. 2018; McNamara DE et al. 2019). This is consistent with the findings that inositol polyphosphate kinases (IPK) IPMK and ITPK1 are essential regulators of MLKL-mediated necroptosis in a forward genetic screen performed with the human haploid cell line HAP1 (Dovey CM et al. 2018). Subsequent genetic deletion of IPK genes IPMK, ITPK1 and IPPK of the IP code metabolic pathway blocked MLKL-mediated necroptosis in human colon adenocarcinoma HT-29 cells (Dovey CM et al. 2018; McNamara DE et al. 2019). Activating IPs bind three sites on MLKL with affinity of 100-600 μM to destabilize contacts between the auto-inhibitory region and NED of MLKL. This liberates NED, promoting oligomerization and activation of MLKL (McNamara DE et al. 2019).
Where:
  RIP1:RIP3:MLKL = complex of 4 p-T357,S358-MLKL, RIP1:RIP3 oligomer
  p-T357,S358-MLKL: with O-phospho-L-serine at 358, O-phospho-L-threonine at 357
  I(1,3,4,6)P4 = myo-inositol 1,3,4,6-tetrakisphosphate(8-)
  IP6 = myo-inositol hexakisphosphate(12-)
  I(1,3,4,5,6)P5 = myo-inositol 1,3,4,5,6-pentakisphosphate(10-)
  (RIPK1:RIPK3) oligomer:4xMLKL:IPs = complex of RIP1:RIP3:MLKL, IP4, IP5, IP6
  IP4, IP5, IP6 = any of I(1,3,4,5,6)P5, I(1,3,4,6)P4, IP6
Evidence (PubMed): 31031142, 29883610
Follows, from another pathway: I(3,4,5,6)P4 is phosphorylated to I(1,3,4,5,6)P5 by ITPK1 in the cytosol (in Synthesis of pyrophosphates in the cytosol); I(1,3,4,5,6)P5 is phosphorylated to IP6 by IPPK in the cytosol (in Synthesis of pyrophosphates in the cytosol)

Members (sub-pathways included) (32): BIRC2, BIRC3, CASP8, CDC37, CFLAR, FADD, FAS, FASLG, FLOT1, FLOT2, HSP90AA1, ITCH, MLKL, OGT, PDCD6IP, PELI1, PRKN, RIPK1, RIPK3, RPS27A, SDCBP, STUB1, TNFRSF10A, TNFRSF10B, TNFSF10, TRADD, TRAF2, UBA52, UBB, UBC, UBE2L3, XIAP